Savolitinib (JAN/USAN/INN)
KEGG drug D11139

[Properties]
  Formula: C17H15N9
  Exact mass: 345.1450
  Mol weight: 345.36

[Efficacy]
  Antineoplastic, Receptor tyrosine kinase inhibitor

[Targets]
  MET

[Pathways of the targets]
  MAPK signaling pathway (hsa04010)
  Pathways in cancer (hsa05200)

[Interactions]
  DDI search

[Class]
  Antineoplastic
  DG01918  Tyrosine kinase inhibitor
  DG01917  Receptor tyrosine kinase inhibitor

[Classification]
  Anatomical Therapeutic Chemical (ATC) classification > L ANTINEOPLASTIC AND IMMUNOMODULATING AGENTS > L01 ANTINEOPLASTIC AGENTS > L01E PROTEIN KINASE INHIBITORS > L01EP Cellular-mesenchymal-epithelial transition factor (c-MET) kinase inhibitors > L01EP03 Savolitinib
  Drug groups > Antineoplastic > DG01918  Tyrosine kinase inhibitor > DG01917  Receptor tyrosine kinase inhibitor
  Target-based classification of drugs > Protein kinases > Receptor tyrosine kinases (RTK) > MET family > MET

[Comment]
  Treatment of cancer
  ATC code: L01EP03

[Cross-references]
  CAS: 1313725-88-0
  PubChem: 376219063
  ChEBI: 231369
  PDB-CCD: V0L[PDBj]
